PHB: innate immunity interactions
Curated in InnateDB. Organism: Homo sapiens.

E2F1 physically interacts with PHB (physical interaction). coimmunoprecipitation, B cell, Burkitt lymphoma cell line, PMID 10523633; pull down, PMID 10523633; pull down, PMID 14637159
EED interacts with PHB (physical association). anti bait coimmunoprecipitation, epithelial cell, prostate gland, PMID 24457600; affinity chromatography technology, PMID 24457600
PHB interacts with YWHAE (physical association). anti tag coimmunoprecipitation, epithelial cell, embryonic kidney cell line, PMID 20462248; affinity chromatography technology, PMID 20462248
PHB physically interacts with RBL1 (physical interaction). coimmunoprecipitation, monocyte, histiocytic lymphoma cell, PMID 10523633; pull down, PMID 10376528
PHB physically interacts with RBL2 (physical interaction). coimmunoprecipitation, monocyte, histiocytic lymphoma cell, PMID 10523633; two hybrid, PMID 10376528; pull down, PMID 10376528
RAF1 physically interacts with PHB (physical interaction). gst pull down, PMID 16041367; coimmunoprecipitation, monocyte, histiocytic lymphoma cell, PMID 10523633; gst pull down, PMID 10523633; pull down, PMID 10523633; pull down, PMID 16041367; affinity chromatography technology, PMID 16041367
RB1 physically interacts with PHB (physical interaction). coimmunoprecipitation, monocyte, histiocytic lymphoma cell, PMID 10523633; gst pull down, PMID 15485920; pull down, PMID 10376528
RNF2 interacts with PHB (physical association). affinity chromatography technology, PMID 17873902; coimmunoprecipitation, epithelial cell, prostate gland, PMID 24457600; affinity chromatography technology, PMID 24457600
SUZ12 interacts with PHB (physical association). anti bait coimmunoprecipitation, epithelial cell, prostate gland, PMID 24457600; affinity chromatography technology, PMID 24457600